Organism: Clostridium acetobutylicum (strain ATCC 824 / DSM 792 / JCM 1419 / IAM 19013 / LMG 5710 / NBRC 13948 / NRRL B-527 / VKM B-1787 / 2291 / W)

Sub-pathway: (S)-dihydroorotate from bicarbonate
Step 1 of 3: Carbamoyl phosphate synthase small chain, gene carA (CA_C2645), UniProt Q97FT2, EC 6.3.5.5
  hydrogencarbonate + L-glutamine + 2 ATP + H2O = carbamoyl phosphate + L-glutamate + 2 ADP + phosphate + 2 H(+) [RHEA:18633]
  L-glutamine + H2O = L-glutamate + NH4(+) [RHEA:15889]
  Evidence for the pathway: by sequence model
Step 1 of 3: Carbamoyl phosphate synthase large chain, gene carB (CA_C2644), UniProt Q97FT3, EC 6.3.4.16, 6.3.5.5
  hydrogencarbonate + L-glutamine + 2 ATP + H2O = carbamoyl phosphate + L-glutamate + 2 ADP + phosphate + 2 H(+) [RHEA:18633]
  hydrogencarbonate + NH4(+) + 2 ATP = carbamoyl phosphate + 2 ADP + phosphate + 2 H(+) [RHEA:18029]
  Cofactors: Mg(2+), Mn(2+)
  Evidence for the pathway: by sequence model
Step 2 of 3: Aspartate carbamoyltransferase catalytic subunit, gene pyrB (CA_C2654), UniProt Q97FS3, EC 2.1.3.2
  carbamoyl phosphate + L-aspartate = N-carbamoyl-L-aspartate + phosphate + H(+) [RHEA:20013]
  Evidence for the pathway: by sequence model
Step 3 of 3: Dihydroorotase, gene pyrC (CA_C0519), UniProt Q97LN7, EC 3.5.2.3
  (S)-dihydroorotate + H2O = N-carbamoyl-L-aspartate + H(+) [RHEA:24296]
  Cofactors: Zn(2+)
  Evidence for the pathway: by sequence model

Sub-pathway: orotate from (S)-dihydroorotate (NAD(+) route)
Step 1 of 1: Dihydroorotate dehydrogenase B (NAD(+)), electron transfer subunit, gene pyrK (CA_C2651), UniProt Q97FS6
  Cofactors: [2Fe-2S] cluster, FAD
  Function: Responsible for channeling the electrons from the oxidation of dihydroorotate from the FMN redox center in the PyrD type B subunit to the ultimate electron acceptor NAD(+).
  Evidence for the pathway: by sequence model

Sub-pathway: UMP from orotate
Step 1 of 2: Orotate phosphoribosyltransferase, gene pyrE (CA_C0027), UniProt Q97N11, EC 2.4.2.10
  orotidine 5'-phosphate + diphosphate = orotate + 5-phospho-alpha-D-ribose 1-diphosphate [RHEA:10380]
  Cofactors: Mg(2+)
  Function: Catalyzes the transfer of a ribosyl phosphate group from 5-phosphoribose 1-diphosphate to orotate, leading to the formation of orotidine monophosphate (OMP).
  Evidence for the pathway: by sequence model
Step 2 of 2: Orotidine 5'-phosphate decarboxylase, gene pyrF (CA_C2652), UniProt Q97FS5, EC 4.1.1.23
  orotidine 5'-phosphate + H(+) = UMP + CO2 [RHEA:11596]

Pathway: UMP biosynthesis via de novo pathway (pyrimidine metabolism) in Clostridium acetobutylicum (strain ATCC 824 / DSM 792 / JCM 1419 / IAM 19013 / LMG 5710 / NBRC 13948 / NRRL B-527 / VKM B-1787 / 2291 / W).
